MNXR201655: reaction in the MetaNetX namespace

Reaction: 3 Na(+) (MNXM27) [side 1] + glutathione (MNXM490899) [side 1] = 3 Na(+) (MNXM27) [side 2] + glutathione (MNXM490899) [side 2]
Mass and charge balanced. Transport between compartments.

The same reaction in each source database:
- Rhea 71975: glutathione(out) + 3 Na(+)(out) = glutathione(in) + 3 Na(+)(in)
